A human disease entry

Genes
  ARNT2 (aryl hydrocarbon receptor nuclear translocator 2)

Name of this disease: Webb-Dattani syndrome
KEGG disease H01797
Also called: Hypothalamic insufficiency-secondary microcephaly-visual impairment-urinary anomalies syndrome
Category: Congenital malformation

Webb-Dattani syndrome is an autosomal recessive disorder characterized by secondary (post-natal) microcephaly with fronto-temporal lobe hypoplasia, multiple pituitary hormone deficiency, seizures, severe visual impairment, and abnormalities of the kidneys and urinary tract. A homozygous frameshift mutation in the basic HLH transcription factor ARNT2 has been revealed in affected individuals.

Classification
  Human diseases in ICD-11 classification > 20 Developmental anomalies > Multiple developmental anomalies or syndromes > LD2F  Syndromes with multiple structural anomalies, without predominant body system involvement

Cross-references
  ICD-11: LD2F.1Y
  OMIM: 615926

References
  Webb EA et al. ARNT2 mutation causes hypopituitarism, post-natal microcephaly, visual and renal anomalies. Brain 136:3096-105 (2013) doi:10.1093/brain/awt218
